Reaction: thiosulfate (MNXM1094289) + L-cysteine (MNXM738068) = hydrogen sulfide (MNXM1366460) + H(+) (MNXM1) + S-sulfo-L-cysteine (MNXM732924)
Mass and charge balanced.

The same reaction in each source database:
- SABIO-RK: Hydrogen sulfide + S-Sulfo-L-cysteine = L-Cysteine + Thiosulfate

Names: cysteine synthase
EC numbers: 2.5.1.47 (cysteine synthase)
Source identifiers: SABIO-RK 14827
MetaNetX MNXR172647
